SBML model, repository wikipathways/sr24-curation: Disorders of bile acid synthesis and biliary transport (part 2 of 2)
Converted automatically from a diagram. The converter did not recognize some arrows, so a reaction below may stand for an inhibition or another kind of link.

Publication: PMID 28322867

This pathway model displays disorders of bile acid synthesis and biliary transport.
Bile acids have a crucial role in the absorption of lipids and hydrophilic vitamins. Furthermore, bile acids aid in the maintenance of cholesterol homeostasis, excretion of toxic substances, processing of food intake, and used as signaling molecules influencing glucose homeostasis, lipid metabolism, and energy expenditure. First, bile acids with a low solubility (less hydrophilic, unconjugated) must be activated using CoA, so that conjugation to taurine or glycine can happen.
This model includes 20 disorders, of which 14 are enzyme deficiencies, and 6 are related to transporters.
The enzyme deficiencies include 3β-Dehydrogenase deficiency, 5β-Reductase deficiency, Spastic Paraplegia 5A, Cholesterol 7α-hydroxylase deficiency, Sterol 27-hydroxylase deficiency, α-Methylacyl-CoA racemase (AMACR) deficiency, Bile acid amidation defect, and Bile acid-CoA ligase deficiency (BA CoA LD, BACS), congenital bile acid synthesis defect 6 and type 5, D-bifunctional protein deficiency, sterol carrier protein 2 deficiency.
Disorders of transporters are related to deficiencies in ATP8B1 (Progressive familial intrahepatic cholestasis type 1; PFIC1), ABCB11 (Progressive familial intrahepatic cholestasis type 2; PFIC 2), ABCB4 (Progressive familial intrahepatic cholestasis type 3), and ABCC2 (Dubin-Johnson syndrome), as well as Rotor Syndrome (linked to two distinct genes, OATP1B1 and OATP1B3, related to taurocholate and glycocholate transport).
This pathway is based on Chapter 34 of Blau’s ‘Physicians Guide to the Diagnosis, Treatment, and Follow-Up of Inherited Metabolic Diseases (ISBN 3642403360 (978-3642403361)), edition 4 (and is currently in the process of being updated to edition 5, Chapter 56). We would like to thank two authors from this chapter (Frédéric M. Vaz and Sacha Ferdinandusse) for their efforts in curating this pathway model!
[CONVERSION:idd97fd41] Interaction is not connected [CATALYSIS:id2d072a05] Interaction is not connected [LINE:df4b2] Invalid interaction type. [LINE:idad9c094] Invalid interaction type. [LINE:cf34f] Invalid interaction type. [LINE:id320ee1dc] Invalid interaction type. [LINE:b1016] Invalid interaction type. [ARROW:idd8930902] Invalid interaction type "ARROW" as an output from reaction. [ARROW:idd798fa7b] Invalid interaction type "ARROW" as an output from reaction. [ARROW:idd7817ca2] Invalid interaction type "ARROW" as an output from reaction. [ARROW:ide9c3da6f] Invalid interaction type "ARROW" as an output from reaction. [ARROW:id6849c723] Invalid interaction type "ARROW" as an output from reaction. [ARROW:id3489c87f] Invalid interaction type "ARROW" as an output from reaction. [ARROW:id5fea9a7b] Invalid interaction type "ARROW" as an output from reaction. [ARROW:idc0681f6f] Invalid interaction type "ARROW" as an output from reaction. [ARROW:idda6dfe89] Invalid interaction type "ARROW" as an output from reaction. [ARROW:id6f079e19] Invalid interaction type "ARROW" as an output from reaction. [ARROW:idaeddea7] Invalid interaction type "ARROW" as an output from reaction. [ARROW:id233c16cc] Invalid interaction type "ARROW" as an output from reaction. [ARROW:d3fe3] Invalid interaction type "ARROW" as an output from reaction. [ARROW:id25909c21] Invalid interaction type "ARROW" as an output from reaction. [ARROW:idd90ed142] Invalid interaction type "ARROW" as an output from reaction. [ARROW:id3b472f96] Invalid interaction type "ARROW" as an output from reaction. [ARROW:id1dfdbe41] Invalid interaction type "ARROW" as an output from reaction. [ARROW:id71afd832] Invalid interaction type "ARROW" as an output from reaction. [ARROW:idd317f167] Invalid interaction type "ARROW" as an output from reaction. [ARROW:bd8bd] Invalid interaction type "ARROW" as an output from reaction. [ARROW:id44537f] Invalid interaction type "ARROW" as an output from reaction. [ARROW:id61b87798] Invalid interaction type "ARROW" as an output from reaction. [ARROW:ide5388cc8] Invalid interaction type "ARROW" as an output from reaction. [ARROW:ideae69b19] Invalid interaction type "ARROW" as an output from reaction. [ARROW:id5ea9efcd] Invalid interaction type "ARROW" as an output from reaction. [ARROW:idad4eb25f] Invalid interaction type "ARROW" as an output from reaction. [ARROW:id422980ff] Invalid interaction type "ARROW" as an output from reaction. [ARROW:idb62707cc] Invalid interaction type "ARROW" as an output from reaction. [ARROW:id81b7b588] Invalid interaction type "ARROW" as an output from reaction. [ARROW:e72b1] Invalid interaction type "ARROW" as an output from reaction. [ARROW:id746bf0a1] Invalid interaction type "ARROW" as an output from reaction. [ARROW:idf21496f2] Invalid interaction type "ARROW" as an output from reaction. [ARROW:idb4c4e81b] Invalid interaction type "ARROW" as an output from reaction. [ARROW:id66073b05] Invalid interaction type "ARROW" as an output from reaction. [ARROW:b0ece] Invalid interaction type "ARROW" as an output from reaction. [ARROW:iddb88a2be] Invalid interaction type "ARROW" as an output from reaction. [ARROW:idf4e5f0ca] Invalid interaction type "ARROW" as an output from reaction. [ARROW:id7b078db0] Invalid interaction type "ARROW" as an output from reaction. [ARROW:id891a2f53] Invalid interaction type "ARROW" as an output from reaction. [ARROW:idf3fb0c04] Invalid interaction type "ARROW" as an output from reaction. [ARROW:idd6db2db9] Invalid interaction type "ARROW" as an output from reaction. [ARROW:id2401001d] Invalid interaction type "ARROW" as an output from reaction. [BioPax:e99] No pubmed identifier defined for publication: title: Physicians Guide to the Diagnosis, Treatment, and Follow-Up of Inherited Metabolic Diseases [BioPax:a14] No pubmed identifier defined for publication: title: Physician's Guide to the Diagnosis, Treatment, and Follow-Up of Inherited Metabolic Diseases [Label:aee45] Label cannot be part of reaction. Tranforming to Unknown [Label:a7126] Label cannot be part of reaction. Tranforming to Unknown [Label:d0e4e] Label cannot be part of reaction. Tranforming to Unknown [Label:bbeac] Label cannot be part of reaction. Tranforming to Unknown [Label:a293f] Label cannot be part of reaction. Tranforming to Unknown [Label:d7f7d] Label cannot be part of reaction. Tranforming to Unknown [Label:e61d9] Label cannot be part of reaction. Tranforming to Unknown [Label:b5ee6] Label cannot be part of reaction. Tranforming to Unknown [Label:a0972] Label cannot be part of reaction. Tranforming to Unknown [Label:ab185] Label cannot be part of reaction. Tranforming to Unknown [Label:c9359] Label cannot be part of reaction. Tranforming to Unknown [Label:bbe71] Label cannot be part of reaction. Tranforming to Unknown [Label:c0ad7] Label cannot be part of reaction. Tranforming to Unknown [Label:c5b2c] Label cannot be part of reaction. Tranforming to Unknown [Label:d3833] Label cannot be part of reaction. Tranforming to Unknown [Label:ea3c9] Label cannot be part of reaction. Tranforming to Unknown [Label:c5d24] Label cannot be part of reaction. Tranforming to Unknown [Label:cc569] Label cannot be part of reaction. Tranforming to Unknown [Label:dd5ab] Label cannot be part of reaction. Tranforming to Unknown [Label:ce805] Label cannot be part of reaction. Tranforming to Unknown [Label:b9802] Label cannot be part of reaction. Tranforming to Unknown [Label:b0872] Label cannot be part of reaction. Tranforming to Unknown [Label:aa859] Label cannot be part of reaction. Tranforming to Unknown [:c3979] ROUNDED_RECTANGLE cannot be part of a complex. Skipping. [:f2a80] OVAL cannot be part of a complex. Skipping. [:f6a07] OVAL cannot be part of a complex. Skipping. [:e65c5] OVAL cannot be part of a complex. Skipping. [:bb4fa] OVAL cannot be part of a complex. Skipping. [:e11c0] OVAL cannot be part of a complex. Skipping. [Complex:b32c4] Empty element is invalid [BiopaxReference:e99] Publication is invalid. [BiopaxReference:a14] Publication is invalid.

8. idaba191b (biochemical reaction): 3alpha,7alpha,12alpha-trihydroxy-5beta-cholestan-26-oic acid [
ENDOPLASMATIC RETICULUM  ] => (25R)-3alpha,7alpha,12alpha-Trihydroxy-5beta-cholestan-26-oyl-CoA [
ENDOPLASMATIC RETICULUM  ] + Bile acid-CoA
ligase deficiency [
ENDOPLASMATIC RETICULUM  ]
   catalysts: Very long-chain 
acyl-CoA synthetase [
ENDOPLASMATIC RETICULUM  ], BACS [
ENDOPLASMATIC RETICULUM  ]
   Reactome R-HSA-193401, PMID 11980911
   Activated to CoA-ester at the endoplasmic reticulum.
9. idf77f787f (biochemical reaction): taurocholate ['Neutral' pathway

also known as 'Classic' pathway; More significant in adults.] => Taurocholic acid [
   CYTOSOL]
   Assummed to be a spontenous conversion
10. idb5878da9 (biochemical reaction): chenodeoxycholate(1-) [
   CYTOSOL] => Chenodeoxycholoyl-CoA [
    PEROXISOME] + Bile acid-CoA ligase deficiency [
   CYTOSOL]
   catalyst: SLC27A5 [
    PEROXISOME]
   rhea 31513
11. idd838d109 (biochemical reaction): 3alpha,7alpha,12alpha-Trihydroxy-5beta-cholest-24-enoyl-CoA [
    PEROXISOME] => (24R,25R)-3alpha,7alpha,12alpha,24-tetrahydroxy
-5beta-cholestan-26-oyl-CoA [
    PEROXISOME] + D-bifunctional protein deficiency [
    PEROXISOME]
   catalyst: HSD17B4 [
    PEROXISOME]
   Reactome R-HSA-192331
12. f79f6 (catalysis): Glycochenodeoxycholic acid [
   CYTOSOL] => Enterohepatic circulation of bile acids ['Neutral' pathway

also known as 'Classic' pathway; More significant in adults.]
13. id2ed25796 (biochemical reaction): cholyl-CoA [
    PEROXISOME] => Taurocholic acid [
   CYTOSOL] + Bile acid amidation defect [
   CYTOSOL]
   catalyst: Bile acid-CoA:amino acid 
N-acyltransferase [
   CYTOSOL] (species_37)
   rhea 47101
14. id7ca21bd3 (biochemical reaction): cholesterol ['Neutral' pathway

also known as 'Classic' pathway; More significant in adults.] => 7-alpha-Hydroxycholesterol ['Neutral' pathway

also known as 'Classic' pathway; More significant in adults.] + Cholesterol 7α-hydroxylase deficiency ['Neutral' pathway

also known as 'Classic' pathway; More significant in adults.]
   catalyst: CYP7A1 ['Neutral' pathway

also known as 'Classic' pathway; More significant in adults.]
   rhea 21813
   Hydroxylation
15. id7ebbcdbb (biochemical reaction): 5beta-Cholestane-3alpha,7alpha,27-triol ['Neutral' pathway

also known as 'Classic' pathway; More significant in adults.] => 3alpha,7alpha-dihydroxy-5beta-cholestan-26-al ['Neutral' pathway

also known as 'Classic' pathway; More significant in adults.] + Sterol 27-hydroxylase deficiency ['Neutral' pathway

also known as 'Classic' pathway; More significant in adults.]
   catalyst: CYP27A1 ['Neutral' pathway

also known as 'Classic' pathway; More significant in adults.]
   Reactome R-HSA-193497
16. ida2f799a7 (biochemical reaction): (25S)-3alpha,7alpha-Dihydroxy-5beta-cholestanoyl-CoA [
    PEROXISOME] => 3alpha,7alpha-Dihydroxy-5beta-cholest-24-enoyl-CoA [
    PEROXISOME] + Congenital bile acid synthesis defect 6 [
    PEROXISOME]
   catalyst: ACOX2 [
    PEROXISOME]
   Reactome R-HSA-193369
17. id74ac6806 (biochemical reaction): cholesterol ['Neutral' pathway

also known as 'Classic' pathway; More significant in adults.] => Bile acid ['Neutral' pathway

also known as 'Classic' pathway; More significant in adults.]
18. id614ebc (biochemical reaction): Taurochenodeoxycholic acid [
   CYTOSOL] => chenodeoxycholate(1-) [
   CYTOSOL]
   rhea 16310
   Enzymatic step: intraluminal bacterial deconjugation
19. ida7fdfba6 (biochemical reaction): 3alpha,7alpha-dihydroxy-5beta-cholestan-26-oic acid ['Neutral' pathway

also known as 'Classic' pathway; More significant in adults.] => (25R)-3alpha,7alpha-Dihydroxy-5beta-cholestanoyl-CoA ['Neutral' pathway

also known as 'Classic' pathway; More significant in adults.]
   catalyst: Very long-chain 
acyl-CoA synthetase [
ENDOPLASMATIC RETICULUM  ]
   Reactome R-HSA-193424
20. idc0ae94c9 (biochemical reaction): 3beta-Hydroxy-5-cholestenoic acid ['Neutral' pathway

also known as 'Classic' pathway; More significant in adults.] => 3beta,7alpha-Dihydroxy-5-cholestenoate ['Neutral' pathway

also known as 'Classic' pathway; More significant in adults.] + Spastic Paraplegia 5A ['Neutral' pathway

also known as 'Classic' pathway; More significant in adults.]
   catalyst: CYP7B1 ['Neutral' pathway

also known as 'Classic' pathway; More significant in adults.]
   Reactome R-HSA-191972
21. id57a6c794 (biochemical reaction): phosphatidylcholines [HEPATOCYTE] => phosphatidylcholines [CANALICULUS] + ABCB4 deficiency [HEPATOCYTE]
   catalyst: ABCB4 [CANALICULUS]
   Reactome R-HSA-5678706
22. id208b5bc7 (biochemical reaction): Taurocholic acid [
   CYTOSOL] => cholate [
   CYTOSOL]
   catalyst: CBH [
   CYTOSOL]
   rhea 47110
   Enzymatic step: intraluminal bacterial deconjugation. Hydrolysis of taurocholic acid yields taurine.
23. cf34f: 5β-Reductase deficiency ['Neutral' pathway

also known as 'Classic' pathway; More significant in adults.] <=> 5β-Reductase deficiency ['Neutral' pathway

also known as 'Classic' pathway; More significant in adults.]
24. id2452e40d (biochemical reaction): 7alpha-hydroxy-5beta-cholestan-3-one ['Neutral' pathway

also known as 'Classic' pathway; More significant in adults.] => 5beta-cholestane-3alpha,7alpha-diol ['Neutral' pathway

also known as 'Classic' pathway; More significant in adults.]
   catalyst: Aldo-keto reductase 
family 1 member C4 ['Neutral' pathway

also known as 'Classic' pathway; More significant in adults.]
   Reactome R-HSA-192160
25. id89b2426f (biochemical reaction): (24R,25R)-3alpha,7alpha,12alpha,24-tetrahydroxy
-5beta-cholestan-26-oyl-CoA [
    PEROXISOME] => 3α,7α,12α-trihydroxy-24-oxo-5β-cholestan-26-oyl-CoA [
    PEROXISOME] + D-bifunctional protein deficiency [
    PEROXISOME]
   catalyst: HSD17B4 [
    PEROXISOME]
   Reactome R-HSA-193455
26. idd35e240a (biochemical reaction): Glycocholic acid [
   CYTOSOL] => cholate [
   CYTOSOL]
   rhea 19354
   Enzymatic step: intraluminal bacterial deconjugation
27. id5146a5f2 (biochemical reaction): Phosphatidylserine [CANALICULUS] => Phosphatidylserine ['Neutral' pathway

also known as 'Classic' pathway; More significant in adults.] + ATP8B1 deficiency ['Neutral' pathway

also known as 'Classic' pathway; More significant in adults.]
   catalyst: ATP8B1 [CANALICULUS]
   Reactome R-HSA-939763
28. id70781eea (biochemical reaction): 3alpha,7alpha,24-trihydroxy
-5beta-cholestan-26-oyl-CoA [
    PEROXISOME] => 3alpha,7alpha-dihydroxy-24-oxo-5beta-cholestan-26-oyl-CoA [
    PEROXISOME] + D-bifunctional protein deficiency [
    PEROXISOME]
   catalyst: HSD17B4 [
    PEROXISOME]
   Reactome R-HSA-193508
29. idea7dbc70 (biochemical reaction): Chenodeoxycholoyl-CoA [
    PEROXISOME] => Taurochenodeoxycholic acid [
   CYTOSOL] + Bile acid amidation defect [
   CYTOSOL]
   catalyst: Bile acid-CoA:amino acid 
N-acyltransferase [
   CYTOSOL] (species_99)
   rhea 49785
30. idd1d72872 (biochemical reaction): (25R)-3alpha,7alpha-Dihydroxy-5beta-cholestanoyl-CoA [
    PEROXISOME] => (25S)-3alpha,7alpha-Dihydroxy-5beta-cholestanoyl-CoA [
    PEROXISOME] + AMACR deficiency [
    PEROXISOME]
   catalyst: AMACR [
    PEROXISOME]
   rhea 40456
31. id696d9c0e (biochemical reaction): (25S)-3alpha,7alpha,12alpha-trihydroxy-5beta-cholestanoyl-CoA [
    PEROXISOME] => 3alpha,7alpha,12alpha-Trihydroxy-5beta-cholest-24-enoyl-CoA [
    PEROXISOME] + Congenital bile acid synthesis defect 6 [
    PEROXISOME]
   catalyst: ACOX2 [
    PEROXISOME]
   Reactome R-HSA-192335
32. id4a463d (biochemical reaction): cholyl-CoA [
    PEROXISOME] => Glycocholic acid [
   CYTOSOL] + Bile acid amidation defect [
   CYTOSOL]
   catalyst: Bile acid-CoA:amino acid 
N-acyltransferase [
   CYTOSOL] (species_37)
   rhea 14002
33. idd570d3dd (biochemical reaction): 7alpha,12alpha-dihydroxy-5beta-cholestan-3-one ['Neutral' pathway

also known as 'Classic' pathway; More significant in adults.] => 5beta-cholestane-3alpha,7alpha,12alpha-triol ['Neutral' pathway

also known as 'Classic' pathway; More significant in adults.]
   catalyst: Aldo-keto reductase 
family 1 member C4 ['Neutral' pathway

also known as 'Classic' pathway; More significant in adults.]
   Reactome R-HSA-192036
34. idad9c094: (25R)-3alpha,7alpha,12alpha-Trihydroxy-5beta-cholestan-26-oyl-CoA [
ENDOPLASMATIC RETICULUM  ] <=> (25R)-3alpha,7alpha,12alpha-Trihydroxy-5beta-cholestan-26-oyl-CoA [
    PEROXISOME] + Congenital bile
acid synthesis
defect type 5 [
ENDOPLASMATIC RETICULUM  ]
   catalyst: ABCD3 or PMP70 [
ENDOPLASMATIC RETICULUM  ]
35. idb425557c (biochemical reaction): 5beta-cholestane-3alpha,7alpha,12alpha-triol ['Neutral' pathway

also known as 'Classic' pathway; More significant in adults.] => 5beta-cholestane-3alpha,7alpha,12alpha,26-tetrol ['Neutral' pathway

also known as 'Classic' pathway; More significant in adults.] + Sterol 27-hydroxylase deficiency ['Neutral' pathway

also known as 'Classic' pathway; More significant in adults.]
   catalyst: CYP27A1 ['Neutral' pathway

also known as 'Classic' pathway; More significant in adults.]
   Reactome R-HSA-191999
36. id9af1b492 (catalysis): SLCO1B1 ['Neutral' pathway

also known as 'Classic' pathway; More significant in adults.] => Bilirubin disposal [default]
37. id696265b8 (biochemical reaction): 7alpha,12alpha-Dihydroxy-4-cholesten-3-one ['Neutral' pathway

also known as 'Classic' pathway; More significant in adults.] => 7alpha,12alpha-dihydroxy-5beta-cholestan-3-one ['Neutral' pathway

also known as 'Classic' pathway; More significant in adults.] + 5β-Reductase deficiency ['Neutral' pathway

also known as 'Classic' pathway; More significant in adults.]
   catalyst: AKR1D1 ['Neutral' pathway

also known as 'Classic' pathway; More significant in adults.]
   rhea 46633
38. ideba668cb (biochemical reaction): 5beta-cholestane-3alpha,7alpha,26-triol ['Neutral' pathway

also known as 'Classic' pathway; More significant in adults.] => 3alpha,7alpha-dihydroxy-5beta-cholestan-26-al ['Neutral' pathway

also known as 'Classic' pathway; More significant in adults.] + Sterol 27-hydroxylase deficiency ['Neutral' pathway

also known as 'Classic' pathway; More significant in adults.]
   catalyst: CYP27A1 ['Neutral' pathway

also known as 'Classic' pathway; More significant in adults.]
   Reactome R-HSA-193497
39. idc7f910d5 (biochemical reaction): cholate [
   CYTOSOL] => cholyl-CoA [
    PEROXISOME] + Bile acid-CoA ligase deficiency [
   CYTOSOL]
   catalyst: SLC27A5 [
    PEROXISOME]
   rhea 23533
40. ideb37ac9f (biochemical reaction): 3alpha,7alpha-dihydroxy-24-oxo-5beta-cholestan-26-oyl-CoA [
    PEROXISOME] => Chenodeoxycholoyl-CoA [
    PEROXISOME] + Sterol carrier protein 2 deficiency  [
    PEROXISOME]
   catalyst: SCPx [
    PEROXISOME]
   Reactome R-HSA-193533
41. id29f6832b (biochemical reaction): 3beta,7alpha-Dihydroxy-5-cholestenoate ['Neutral' pathway

also known as 'Classic' pathway; More significant in adults.] => 7alpha,26-dihydroxycholest-4-en-3-one ['Neutral' pathway

also known as 'Classic' pathway; More significant in adults.] + 3β-Dehydrogenase deficiency ['Neutral' pathway

also known as 'Classic' pathway; More significant in adults.]
   catalyst: HSD3B7 ['Neutral' pathway

also known as 'Classic' pathway; More significant in adults.]
   Reactome R-HSA-193816
42. id30230a60 (biochemical reaction): 3alpha,7alpha,12alpha-trihydroxy-5beta-cholestan-26-al ['Neutral' pathway

also known as 'Classic' pathway; More significant in adults.] => 3alpha,7alpha,12alpha-trihydroxy-5beta-cholestan-26-oic acid [
ENDOPLASMATIC RETICULUM  ] + Sterol 27-hydroxylase deficiency ['Neutral' pathway

also known as 'Classic' pathway; More significant in adults.]
   catalyst: CYP27A1 ['Neutral' pathway

also known as 'Classic' pathway; More significant in adults.]
   Reactome R-HSA-192054
43. b1016: (25R)-3alpha,7alpha-Dihydroxy-5beta-cholestanoyl-CoA ['Neutral' pathway

also known as 'Classic' pathway; More significant in adults.] <=> (25R)-3alpha,7alpha-Dihydroxy-5beta-cholestanoyl-CoA [
    PEROXISOME]
44. id8bcbbdba (biochemical reaction): 3α,7α,12α-trihydroxy-24-oxo-5β-cholestan-26-oyl-CoA [
    PEROXISOME] => cholyl-CoA [
    PEROXISOME] + Sterol carrier protein 2 deficiency  [
    PEROXISOME]
   catalyst: SCPx [
    PEROXISOME]
   Reactome R-HSA-192341
45. id320ee1dc: 3β-Dehydrogenase 
deficiency ['Neutral' pathway

also known as 'Classic' pathway; More significant in adults.] <=> 3β-Dehydrogenase deficiency ['Neutral' pathway

also known as 'Classic' pathway; More significant in adults.]
46. idc7bb1b1e (biochemical reaction): 7alpha,26-dihydroxy-5beta-cholestan-3-one ['Neutral' pathway

also known as 'Classic' pathway; More significant in adults.] => 5beta-cholestane-3alpha,7alpha,26-triol ['Neutral' pathway

also known as 'Classic' pathway; More significant in adults.]
   catalyst: Aldo-keto reductase 
family 1 member C4 ['Neutral' pathway

also known as 'Classic' pathway; More significant in adults.]
   Reactome R-HSA-193841
47. id66c03d3f (biochemical reaction): 7-alpha-Hydroxycholesterol ['Neutral' pathway

also known as 'Classic' pathway; More significant in adults.] => 7alpha-Hydroxy-4-cholesten-3-one ['Neutral' pathway

also known as 'Classic' pathway; More significant in adults.] + 3β-Dehydrogenase 
deficiency ['Neutral' pathway

also known as 'Classic' pathway; More significant in adults.]
   catalyst: HSD3B7 ['Neutral' pathway

also known as 'Classic' pathway; More significant in adults.]
   rhea 11897
48. id42b8ee8 (biochemical reaction): 3alpha,7alpha-dihydroxy-5beta-cholestan-26-al ['Neutral' pathway

also known as 'Classic' pathway; More significant in adults.] => 3alpha,7alpha-dihydroxy-5beta-cholestan-26-oic acid ['Neutral' pathway

also known as 'Classic' pathway; More significant in adults.] + Sterol 27-hydroxylase deficiency ['Neutral' pathway

also known as 'Classic' pathway; More significant in adults.]
   catalyst: CYP27A1 ['Neutral' pathway

also known as 'Classic' pathway; More significant in adults.]
   Reactome R-HSA-193460
49. idc7133ada (biochemical reaction): taurocholate [default] => taurocholate ['Neutral' pathway

also known as 'Classic' pathway; More significant in adults.] + OATP1B3 disease ['Neutral' pathway

also known as 'Classic' pathway; More significant in adults.]
   catalyst: SLCO1B3 ['Neutral' pathway

also known as 'Classic' pathway; More significant in adults.]
   rhea 71704
   Previously reactome R-HSA-194079
50. c0013 (biochemical reaction): glycocholate [default] => glycocholate ['Neutral' pathway

also known as 'Classic' pathway; More significant in adults.] + OATP1B3 disease ['Neutral' pathway

also known as 'Classic' pathway; More significant in adults.]
   catalyst: SLCO1B3 ['Neutral' pathway

also known as 'Classic' pathway; More significant in adults.]
   Reactome R-HSA-194079
51. idaf6620a6 (biochemical reaction): (25R)-3alpha,7alpha,12alpha-Trihydroxy-5beta-cholestan-26-oyl-CoA [
    PEROXISOME] => (25S)-3alpha,7alpha,12alpha-trihydroxy-5beta-cholestanoyl-CoA [
    PEROXISOME] + AMACR deficiency [
    PEROXISOME]
   catalyst: AMACR [
    PEROXISOME]
   Reactome R-HSA-192056
52. idf6fc40c0 (biochemical reaction): glycocholate [default] => glycocholate ['Neutral' pathway

also known as 'Classic' pathway; More significant in adults.] + OATP1B1 disease ['Neutral' pathway

also known as 'Classic' pathway; More significant in adults.]
   catalyst: SLCO1B1 ['Neutral' pathway

also known as 'Classic' pathway; More significant in adults.]
   Reactome R-HSA-194083
53. idb2b8e9c2 (biochemical reaction): 7alpha-Hydroxy-4-cholesten-3-one ['Neutral' pathway

also known as 'Classic' pathway; More significant in adults.] => 7alpha,12alpha-Dihydroxy-4-cholesten-3-one ['Neutral' pathway

also known as 'Classic' pathway; More significant in adults.]
   catalyst: CYP8B1 ['Neutral' pathway

also known as 'Classic' pathway; More significant in adults.]
   Reactome R-HSA-192033
54. df4b2: Bile acid-CoA
ligase deficiency [
ENDOPLASMATIC RETICULUM  ] <=> Bile acid-CoA ligase deficiency [
   CYTOSOL]
55. idbbfdd88e (biochemical reaction): Bile acid ['Neutral' pathway

also known as 'Classic' pathway; More significant in adults.] => Bile acid [CANALICULUS] + ABCB11 deficiency ['Neutral' pathway

also known as 'Classic' pathway; More significant in adults.]
   catalyst: ABCB11 [CANALICULUS]
   Reactome R-HSA-193362
56. d2fc6 (catalysis): Taurochenodeoxycholic acid [
   CYTOSOL] => Enterohepatic circulation of bile acids ['Neutral' pathway

also known as 'Classic' pathway; More significant in adults.]
57. id8dde6d9e (biochemical reaction): taurocholate [default] => taurocholate ['Neutral' pathway

also known as 'Classic' pathway; More significant in adults.] + OATP1B1 disease ['Neutral' pathway

also known as 'Classic' pathway; More significant in adults.]
   catalyst: SLCO1B1 ['Neutral' pathway

also known as 'Classic' pathway; More significant in adults.]
   rhea 71704
   Previous annotation Reactome R-HSA-194083
58. d6e0a (biochemical reaction): glycocholate ['Neutral' pathway

also known as 'Classic' pathway; More significant in adults.] => Glycocholic acid [
   CYTOSOL]
   Assummed to be a spontenous conversion
59. id28a5333b (biochemical reaction): 7alpha,26-dihydroxycholest-4-en-3-one ['Neutral' pathway

also known as 'Classic' pathway; More significant in adults.] => 7alpha,26-dihydroxy-5beta-cholestan-3-one ['Neutral' pathway

also known as 'Classic' pathway; More significant in adults.] + 5β-Reductase deficiency ['Neutral' pathway

also known as 'Classic' pathway; More significant in adults.]
   catalyst: AKR1D1 ['Neutral' pathway

also known as 'Classic' pathway; More significant in adults.]
   Reactome R-HSA-193824
60. id16ef543 (biochemical reaction): Glycochenodeoxycholic acid [
   CYTOSOL] => chenodeoxycholate(1-) [
   CYTOSOL]
   rhea 47114
   Enzymatic step: intraluminal bacterial deconjugation
61. b8c9e (catalysis): SLCO1B3 ['Neutral' pathway

also known as 'Classic' pathway; More significant in adults.] => Bilirubin disposal [default]
62. idc2b27777 (catalysis): cf3c5 [default] => Enterohepatic circulation of bile acids ['Neutral' pathway

also known as 'Classic' pathway; More significant in adults.]
63. fa787 (biochemical reaction): Bilirubin glucuronide [HEPATOCYTE] => Bilirubin glucuronide [CANALICULUS] + ABCC2 deficiency [HEPATOCYTE]
   catalyst: ABCC2 [CANALICULUS]
   Reactome R-HSA-5679041